OptFlux repository model iMA871: Mandelate degradation
Organism: an organism that the file does not name
5 reactions and 2 genes.

1. L-mandelate dehydrogenase
   L-mandelate + NAD(+)_C21H27N7O14P2 ⇌ NADH_C21H29N7O14P2 + Benzoylformate  (cytoplasm)

2. D-mandelate dehydrogenase
   D-mandelate + NAD(+)_C21H27N7O14P2 ⇌ NADH_C21H29N7O14P2 + Benzoylformate  (cytoplasm)
   Genes: g50728

3. benzoylformate decarboxylase, EC 4.1.1.7
   Benzoylformate → Benzaldehyde_C7H6O + CO2_CO2  (cytoplasm)
   Genes: g52239

4. NAD-benzaldehyde dehydrogenase, EC 1.2.1.6
   H2O_H2O + Benzaldehyde_C7H6O + NAD(+)_C21H27N7O14P2 → NADH_C21H29N7O14P2 + Benzoic acid  (cytoplasm)

5. NADP-benzaldehyde dehydrogenase, EC 1.2.1.7
   H2O_H2O + Benzaldehyde_C7H6O + NADP(+)_C21H28N7O17P3 → Benzoic acid + NADPH_C21H30N7O17P3  (cytoplasm)

Genes: g50728, g52239